Effect of 30 per cent maternal nutrient restriction from 0.16 to 0.5 gestation on fetal baboon kidney gene expression
Effect of 30 per cent maternal nutrient restriction from 0.16 to 0.5 gestation on fetal baboon kidney gene expression. L A Cox, et al. J Physiol. 2006 Apr 1;572(Pt 1):67-85. PMC1779656, F3

Fourteen of 16 differentially expressed genes are down-regulated. One gene ‘mDia’ has one family member up-regulated (DIAPH1) and one family member up-regulated (DIAPH2). Homo sapiens specific genes in the pathway are indicated by black font in green boxes. Genes that showed expression on the array are indicated by black font in blue boxes. Differentially expressed genes are indicated by red font in a green box. The fold change in expression is indicated numerically with the direction of change indicated by ‘D’ for down-regulated genes, ‘U’ for up-regulated genes, and ‘ND’ for genes where no signal was detected. Gene names, gene identifications in parentheses, and KEGG gene abbreviations for differentially expressed genes in this pathway are: actinin, α1 (ACTN1), ACTN; cell division cycle 42 (CDC42), CDC42; diaphanous homologue 1 (DIAPH1), mDia; diaphanous homologue 1 (DIAPH1), Mena; early lymphoid activating protein (DIAPH2), mDia; fibronectin 1 (FN1), FN1; gelsolin (GSN), GSN; IQ motif containing GTPase activating protein 1 (IQGAP1), IQGAP; mitogen-activated protein kinase kinase 1 (MAP2K1), MEK; P21(CDKN1A)-activated kinase 4 (PAK4), PAK; phosphatidylinositol-4-phosphate 5-kinase I gamma (PIP5K1C), PI4P5K; platelet-derived growth factor receptor, α polypeptide (PDGFRA), RTK; profilin 2 (PFN2), PFN; vinculin (VCL), VCL; V-Ki-ras2 Kirsten rat sarcoma viral oncogene (KRAS2), RAS; V-raf murine sarcoma viral oncogene homologue B1 (BRAF), RAF; WAS protein family, member 1 (WASF1), WAVE1.
